A KEGG ortholog group

## Functional classification
- KEGG Orthology (KO) > Brite Hierarchies > Protein families: genetic information processing > DNA replication proteins
- DNA replication proteins > Eukaryotic type > DNA Replication Termination Factors > Telomere proteins > TERB1-TERB2-MAJIN complex

The ortholog described above: membrane-anchored junction protein
KEGG ortholog K25751
Symbol: MAJIN

## Genes in model organisms
- Homo sapiens (human): MAJIN
- Mus musculus (house mouse): Majin
- Rattus norvegicus (rat): Majin
- Danio rerio (zebrafish): majin

## References
- Shibuya H et al. MAJIN Links Telomeric DNA to the Nuclear Membrane by Exchanging Telomere Cap. Cell 163:1252-1266 (2015) PMID:26548954
